Regulator: ETV6
Type: protein
Organism: Homo sapiens
Identifier: P41212
Protein name: Transcription factor ETV6

Targets:
1. ETV6 up-regulates Differentiation (phenotype) (indirect). PMID 15958056
2. ETV6 increases the expression of BBC3 by transcriptional regulation (indirect). PMID 16828711
3. ETV6 increases the expression of CDKN1A by transcriptional regulation (indirect). PMID 16828711
4. ETV6 increases the expression of HBA1 by transcriptional regulation (indirect). PMID 15958056
5. ETV6 increases the expression of HBB by transcriptional regulation (indirect). PMID 15958056